Category: Odorant family 10
Organism: Homo sapiens
Source: GPCRdb, subfamily

Members (38):
1. OR10A2, OR10A3, OR10A4, OR10A5, OR10A6, OR10A7, OR10AC1, OR10AD1, OR10AG1, OR10C1, OR10D3, OR10G2, OR10G3, OR10G4, OR10G6, OR10G7, OR10G8, OR10G9, OR10H1, OR10H2, OR10H3, OR10H4, OR10H5, OR10J1, OR10J3, OR10J4, OR10J5, OR10K1, OR10K2, OR10P1, OR10Q1, OR10R2, OR10S1, OR10T2, OR10V1, OR10W1, OR10X1, OR10Z1